Type: synthetic organic

Targets:
- Kv7.1 [KCNQ1] (inhibitor, non-selective; pKd 6.1; human; PMID 10825393)
- Kv7.2 [KCNQ2] (inhibitor, non-selective; pIC50 6.2; human; PMID 9836639)
- Kv7.4 [KCNQ4] (inhibitor, non-selective; pIC50 5.3; human; PMID 11245603)
- Kv7.5 [KCNQ5] (inhibitor, family selective; pIC50 4.2; human; PMID 10816588)

Ligand: XE991